transcriptional pleiotropic repressor
KEGG ortholog K03706
Symbol: codY

Functional classification
- KEGG Orthology (KO) > Brite Hierarchies > Protein families: genetic information processing > Transcription factors
- Transcription factors > Prokaryotic type > Helix-turn-helix > Other families

Genes in model organisms
- Bacillus subtilis subsp. subtilis 168: codY

References
- Slack FJ et al. A gene required for nutritional repression of the Bacillus subtilis dipeptide permease operon. Mol Microbiol 15:689-702 (1995) PMID:7783641
- Ratnayake-Lecamwasam M et al. Bacillus subtilis CodY represses early-stationary-phase genes by sensing GTP levels. Genes Dev 15:1093-103 (2001) doi:10.1101/gad.874201
